Level of organisation: Individual
Component: process decreased body weight (MP:0001262), action decreased
Upstream events: Increased, Catabolism of Muscle Protein
Taxa (evidence): Homo sapiens (moderate), Mus musculus (high), Colinus virginianus (moderate)
Life stages: Adults (moderate)
Sex: Male (high), Female (high)

Name: Decreased, Body Weight
Key event 864, AOP-Wiki

Part of:
- Antagonist binding to PPARα leading to body-weight loss (AOP 6, as adverse outcome)

How it works:
If caloric intake is less than caloric use over time, an individual will lose body weight. This is a basic principle in human dieting as well as an important principle related to individual health and ecological fitness of animal populations. Dynamic energy budget theory has provided useful insights on how organisms take up, assimilate and then allocate energy to various fundamental biological processes including maintenance, growth, development and reproduction (Nisbet et al 2000). Regarding energy allocation, somatic maintenance must first be met before then growth may occur, followed by maturation and then finally, surplus energy is dedicated to reproduction (Nisbet et al 2000). As an example of the importance of energy allocation to ecological fitness, a review by Martin et al (1987) demonstrated that energy availability (availability of food) was the predominant limiting factor in reproductive success and survival for both young and parents in a broad life history review for bird species. This is a likely scenario for many organisms.
Various physiological processes act to maintain and prioritize energy allocations in individuals. The influence of PPARalpha on systemic energy metabolism and energy homeostasis has been broadly established (see reviews by Kersten 2014, Evans et al 2004, Desvergne and Wahli 1999). Inhibition of PPARalpha predominantly impairs lipid metabolism with respect to overall energy metabolism whereby energy release from fatty acid substrates is decreased. PPARalpha has been demonstrated to play a critical role in stimulating fatty acid oxidation and ketogenesis during fasting resulting in increased ketone body levels in plasma (Badman et al 2007, Kersten 2014) a response that is eliminated in PPARalpha knockout mice (Badman et al 2007, Sanderson et al 2010). Reviews by Cahill (2006) and Wang et al (2010) summarize the critical adaptive response of ketogenesis during fasting for maintaining systemic energy homeostasis by providing ketone bodies to energetically fuel a diverse range of tissues, especially the brain. Not only does PPARalpha induce the upstream production of the raw materials for use in ketogenesis through fatty acid beta-oxidation, but also directly induces key enzymes in the ketogenesis pathway including Hmgcs2, Hmgcl and Acat1 (Kersten 2014).
Kersten et al (1999) and Badman et al (2007) demonstrated that PPARalpha-null mice were unable to actively mobilize fatty acid oxidation, and further, Kersten et al (1999) demonstrated that these mice were unable to meet energy demands during fasting and leading to hypoglycemia, hyperlipidemia, hypoketonemia and fatty liver. Observations from toxicological and toxicogenomic research have implicated nitrotoluenes as potential PPAR antagonists in birds (Rawat et al 2010), rats (Deng et al 2011) and mice (Wilbanks et al 2014), an effect that additionally corresponded with weight loss in rats (Wilbanks et al 2014) and weight loss, loss of muscle mass and emaciation in birds (Quinn et al 2007). These combined results indicate that inhibition of PPARalpha signaling and the resultant decrease in fatty acid oxidation and ketogenesis can detrimentally impair systemic energy budgets leading to starvation-like effects and resultant weight loss. As reviewed in the introductory paragraph of this adverse outcome description, impaired energy availability leading to inability to meet somatic maintenance needs and causing negative growth are likely to have detrimental effects on survivorship, reproduction and ecological fitness. Such affects may adversely affect responses of regulatory concern including: individual health, survival, and population sustainability.

How it is measured or detected:
Methods that have been previously reviewed and approved by a recognized authority should be included in the Overview section above. All other methods, including those well established in the published literature, should be described here. Consider the following criteria when describing each method: 1. Is the assay fit for purpose? 2. Is the assay directly or indirectly (i.e. a surrogate) related to a key event relevant to the final adverse effect in question? 3. Is the assay repeatable? 4. Is the assay reproducible?
Dynamic energy budget model development and validation demonstrated against various parameter values and population studies (Nisbet et al 2000). Food availability, animal weights, brood sizes, adult survival, and juvenile survival measured in Martin et al (1987). Whole body animal weights were measured for mice in Wilbanks et al (2014). Whole body weights, organ weights and breast muscle weights measured in Quinn et al (2007). In vitro human PPARalpha nuclear-receptor activation/inhibition assays have been used to determine if chemicals interfere with PPARalpha nuclear signaling (Wilbanks et al 2014, Gust et al 2015). Transcript Expression of PPARalpha as well as transcript expression for genes in which PPARalpha acts as a transcriptional regulator (Wilbanks et al 2014, Deng et al 2011, Rawat et al 2010, and studies reviewed in Kersten 2014).

Taxonomic applicability:
Evidence was provided for humans in Kersten (2014), Evans et al (2004), and Desvergne and Wahli (1999). Evidence was provided for mice in Badman et al (2007), Sanderson et al (2010), Wilbanks et al (2014), Xu et al (2012), and Kersten et al (1999). Evidence was provided for birds in Martin et al (1987).

References:
Badman MK, Pissios P, Kennedy AR, Koukos G, Flier JS, Maratos-Flier E: Hepatic fibroblast growth factor 21 is regulated by PPARalpha and is a key mediator of hepatic lipid metabolism in ketotic states. Cell metabolism 2007, 5(6):426-437.
Cahill GF, Jr.: Fuel metabolism in starvation. Annu Rev Nutr 2006, 26:1-22.
Deng Y, Meyer SA, Guan X, Escalon BL, Ai J, Wilbanks MS, Welti R, Garcia-Reyero N, Perkins EJ (2011) Analysis of common and specific mechanisms of liver function affected by nitrotoluene compounds. PLoS One 6(2): e14662.
Desvergne B, Wahli W (1999) Peroxisome proliferator-activated receptors: nuclear control of metabolism. Endocrine Reviews 20(5): 649-688.
Evans RM, Barish GD, Wang YX: PPARs and the complex journey to obesity. Nat Med 2004, 10(4):355-361.
Kersten S. 2014. Integrated physiology and systems biology of PPARalpha. Molecular Metabolism 2014, 3(4):354-371.
Kersten S, Seydoux J, Peters JM, Gonzalez FJ, Desvergne B, Wahli W: Peroxisome proliferator-activated receptor alpha mediates the adaptive response to fasting. J Clin Invest 1999, 103(11):1489-1498.
Martin TE: Food as a limit on breeding birds: a life-history perspective. Annu Rev Ecol Syst 1987:453-487.
Nisbet R, Muller E, Lika K, Kooijman S: From molecules to ecosystems through dynamic energy budget models. J Anim Ecol 2000, 69(6):913-926.
Quinn MJ Jr, Bazar MA, McFarland CA, Perkins EJ, Gust KA, Gogal Jr RM, Johnson MS (2007) Effects of subchronic exposure to 2,6-dinitrotoluene in the northern bobwhite (Colinus virginianus). Environmental Toxicology and Chemistry 26(10):2202-2207.
Rawat A, Gust KA, Deng Y, Garcia-Reyero N, Quinn MJ, Jr., Johnson MS, Indest KJ, Elasri MO, Perkins EJ (2010) From raw materials to validated system: the construction of a genomic library and microarray to interpret systemic perturbations in Northern bobwhite. Physiological Genomics 42(2):219-235.
Sanderson, L.M., Boekschoten, M.V., Desvergne, B., Muller, M., Kersten, S., 2010. Transcriptional profiling reveals divergent roles of PPARalpha and PPARbeta/delta in regulation of gene expression in mouse liver. Physiological Genomics 41:42e52.
Wang YX: PPARs: diverse regulators in energy metabolism and metabolic diseases. Cell Res 2010, 20(2):124-137.
Wilbanks, M., Gust, K.A., Atwa, S., Sunesara, I., Johnson, D., Ang, C.Y., Meyer., S.A., and Perkins, E.J. 2014. Validation of a genomics-based hypothetical adverse outcome pathway: 2,4-dinitrotoluene perturbs PPAR signaling thus impairing energy metabolism and exercise endurance. Toxicological Sciences. 141(1):44-58.